HIS3 (SGD:S000005728)
Organism: Saccharomyces cerevisiae S288C
Type: Gene Ontology causal activity model

Annotated activities:
- HIS3 has imidazoleglycerol-phosphate dehydratase activity [mutant phenotype: PMID 14190241]
- HIS3 acts in L-histidine biosynthetic process [direct assay: PMID 341150]